# Gentamicin C2b
KEGG compound C17706
Also called: Sagamicin

Properties
Formula: C20H41N5O7
Exact mass: 463.3006
Mol weight: 463.57

Pathways
Neomycin, kanamycin and gentamicin biosynthesis (map00524)
Biosynthesis of secondary metabolites (map01110)

Classification
Secondary metabolites in pathway maps [br08011.html] > Biosynthetic pathways and modules of secondary metabolites

Comment
Same as: D08219

Cross-references
CAS: 52093-21-7
PubChem: 96024036
KNApSAcK: C00018016
NIKKAJI: J9.787J
